# violaxanthin:ascorbate oxidoreductase
KEGG reaction R07178

## Equation
Violaxanthin + Ascorbate <=> Antheraxanthin + Dehydroascorbate + H2O

## Compounds
  H2O (C00001, H2O)
  Ascorbate (C00072, C6H8O6)
  Dehydroascorbate (C05422, C6H6O6)
  Antheraxanthin (C08579, C40H56O3)
  Violaxanthin (C08614, C40H56O4)

## Substrate-product pairs
  Ascorbate / Dehydroascorbate (RC00092)
  Antheraxanthin / Violaxanthin (RC01624)

## Pathways
  Carotenoid biosynthesis (map00906)
  Metabolic pathways (map01100)
  Biosynthesis of secondary metabolites (map01110)

## Enzymes
  violaxanthin de-epoxidase (EC 1.23.5.1)

## Orthologs
  violaxanthin de-epoxidase (VDE, NPQ1, K09839): Arabidopsis NPQ1

## Comment
  first step of two-step reaction (see R10055, R07178+R07179)

## Cross-references
  RHEA: 15356
